MNXR114785: (1R,10aS)-1,4,10,10a-tetrahydrophenazine-1-carboxylate:oxygen oxidoreductase

Reaction: (1R,10aS)-1,4,10,10a-tetrahydrophenazine-1-carboxylate + O2 = (10aS)-10,10a-dihydrophenazine-1-carboxylate + H2O2
Mass and charge balanced.
EC numbers: 1.10.3.16 (dihydrophenazinedicarboxylate synthase)

The same reaction in each source database:
- KEGG R11491 ((1R,10aS)-1,4,10,10a-tetrahydrophenazine-1-carboxylate:oxygen oxidoreductase): (1R,10aS)-1,4,10,10a-Tetrahydrophenazine-1-carboxylate + Oxygen <=> (10aS)-10,10a-Dihydrophenazine-1-carboxylate + Hydrogen peroxide
- MetaCyc RXN-17690: (1R,10aS)-1,4,10,10a-tetrahydrophenazine-1-carboxylate + dioxygen => (10aS)-10,10a-dihydrophenazine-1-carboxylate + hydrogen peroxide
- Rhea 49940: (1R,10aS)-1,4,10,10a-tetrahydrophenazine-1-carboxylate + O2 = (10aS)-10,10a-dihydrophenazine-1-carboxylate + H2O2
- ModelSEED rxn42846: O2 + (1R,10aS)-1,4,10,10a-tetrahydrophenazine-1-carboxylate = H2O2 + (10aS)-10,10a-dihydrophenazine-1-carboxylate
